# AASDHPPT
Organism: Homo sapiens
Identifier: Q9NRN7
Protein name: L-aminoadipate-semialdehyde dehydrogenase-phosphopantetheinyl transferase

Regulation collected from pathway and interaction resources:
- ATM (Serine-protein kinase ATM) acts on AASDHPPT [SPIKE; PMID 17525332]
- ATR (Serine/threonine-protein kinase ATR) acts on AASDHPPT [SPIKE; PMID 18077418]
- Binding partners, no direction known: MDFI [HPRD, SPIKE; PMID 16189514, 16713569]; TRAF2 [HPRD, HuRI, IntAct, SPIKE; PMID 16189514, 25416956, 32296183, 16713569]; USP22 [HINT, HuRI, IntAct; PMID 19615732, 33961781, 25416956, 32296183]

Intercellular roles and location: intracellular